Reaction catalysed:
- 3-phenylpyruvate + L-aspartate = oxaloacetate + L-phenylalanine
Rhea reactions: 3-phenylpyruvate + L-aspartate = oxaloacetate + L-phenylalanine (RHEA:14097)
Cofactors recorded on its proteins: pyridoxal 5'-phosphate (1)
Pathways recorded on its proteins:
- Amino-acid degradation; L-phenylalanine degradation (1)

Swiss-Prot proteins (1 in 1 organisms):
- Atropa belladonna (Belladonna) (Deadly nightshade): ArAT4 (A0A0D3LQY6)

This is EC 2.6.1.70, aspartate--phenylpyruvate transaminase.
Other names: aspartate--phenylpyruvate aminotransferase
Class: Transferases (EC 2.-.-.-) > Transferring nitrogenous groups (EC 2.6.-.-) > Transaminases (EC 2.6.1.-)
Comments:
- The enzyme from Pseudomonas putida also acts on 4-hydroxyphenylpyruvate and, more slowly, on L-glutamate and L-histidine.
